Possible Homo sapiens genes, matched automatically to the figure's text: EGFR, STAT3, MTOR, MMP1, CCND1, BAX, BMP4, CDK2, SKP2, ABCG2, ICAM1

Caption: Molecular mechanisms of GLP-1 receptor agonist (GLP-1 RA)-mediated cancer cell growth inhibition78GLP-1 RA binding to GLP-1 receptor triggers multiple signalling cascades that suppress cancer cell proliferation and promote apoptosis. The primary pathways include: (1) cAMP-mediated inhibition of ERK signalling, reducing cyclin D1 expression and DNA replication; (2) PKA-AMPK axis activation, leading to mTOR inhibition and p27-mediated cell cycle arrest; (3) cAMP-dependent activation of p38 pathway promoting apoptosis; (4) PKA-mediated suppression of EGFR-STAT3 signalling, downregulating prosurvival genes; (5) PI3K/Akt/mTOR pathway inhibition, increasing TGF-β1 levels and promoting cell cycle arrest; (6) NF-κB pathway suppression, reducing expression of proliferation-related genes; and (7) activation of autophagy pathways through regulation of beclin-1, LC3I/II, and p62 expression. Additional mechanisms include SKP2 inhibition, PGR upregulation, and BMP4 downregulation
Paper: Evaluating the impact of GLP-1 receptor agonists in combination with total neoadjuvant therapy for locally advanced rectal cancer. Hugo C Temperley, et al. Br J Surg. 2026 Apr;113(4). PMC13175531, F2
Pathway figure: Molecular mechanisms of GLP-1 receptor agonist (GLP-1 RA)-mediated cancer cell growth inhibition78GLP-1 RA binding to GLP-1 receptor triggers multiple signalling cascades that suppress cancer cell proliferation and promote apoptosis
